A KEGG ortholog group

[Functional classification]
  KEGG Orthology (KO) > Not Included in Pathway or Brite > Unclassified: genetic information processing > Viral proteins

Name of this ortholog: Aeromonas phage Alt-like RNA polymerase ADP-ribosyltransferase
KEGG ortholog K26718
